Organism: Homo sapiens

Regulation collected from pathway and interaction resources:
LHX2 (LIM/homeobox protein Lhx2) induces transcription of [this gene product] [Pavlidis2021; PMID 17350283]

Intercellular roles and location: cell surface, plasma membrane, receptor, transmembrane

Target: OR52I2
Identifier: Q8NH67
Protein name: Olfactory receptor 52I2